# autocrine signaling
Organism: Homo sapiens
Source: GO Intercell, mainclass

Members (8):
CD68, CX3CL1, CX3CR1, FZD1, HILPDA, S100A8, S100A9, SERPINB3